Organism: Mus musculus

Receptors in cell-cell communication lists:
- Il2rg (Cytokine receptor common subunit gamma): listed by Baccin 2020, Cain 2020, CellTalkDB, ConnectomeDB2025, Ding 2016, NicheNet v1, OmniPath ligrecextra, Yuzwa 2016; stimulation; Interleukin; secreted ligand; curators' verdict: correct; PMID 7530740, 11858939, 7522165, 8128231, 8266077, 17145710, 11418623, 9010926, 20089933, 9371812
- Il7r (Interleukin-7 receptor subunit alpha): listed by Baccin 2020, Cain 2020, CellTalkDB, ConnectomeDB2025, NicheNet v1, OmniPath ligrecextra, Skelly 2018, Yuzwa 2016; inferred from the human pair; stimulation; Interleukin; secreted ligand; curators' verdict: correct; PMID 8449219, 11858939, 7522165, 8128231, 19141282, 1558969, 8204885, 8266077, 2317865, 17145710, 20089933, 8409434, 10390077, 23331499
- Il2rg+Il7r: listed by LIANA mouse consensus
- Il7r+Il2rg: listed by CellChatDB v2; IL2 signalling; secreted signaling; KEGG: mmu04060

Ligand: Il7
Protein name: Interleukin-7